Lipoyltransferase 1, mitochondrial (gene LIPT1, UniProt Q9Y234, HMDBP10680, locus 2q11.2); also called Lipoate biosynthesis protein, Lipoate-protein ligase, Lipoyl ligase

Organism: Homo sapiens
Type: enzyme
EC: 2.3.1.200, 2.3.1.-
Location: Mitochondrion
General function: Involved in catalytic activity
Specific function: Catalyzes the transfer of the lipoyl group from lipoyl-AMP to the specific lysine residue of lipoyl domains of lipoate-dependent enzymes (By similarity).
Domains: BPL_LipA_LipB (PF03099)

Reactions
Lipoyl-AMP+protein = protein N(6)-(lipoyl)lysine + Adenosine monophosphate (experimental data)

Pathways
Lipoic acid metabolism (map00785); protein lipoylation via exogenous pathway

Associated metabolites
(R)-Lipoic acid; (S)-Lipoic acid (PMID 16246025, 16043486, 10473591, 8617275, 17570395); Lipoyl-AMP; Adenosine monophosphate

Gene Ontology
Biological process: protein lipoylation; cellular protein modification process; lipid metabolic process
Cellular component: mitochondrion
Function: catalytic activity; transferase activity
Molecular function: transferase activity, transferring acyl groups
Process: macromolecule metabolic process; metabolic process; macromolecule modification; protein lipoylation; protein modification process; post-translational protein modification; protein-cofactor linkage

References
PMID 15815621, PMID 15489334, PMID 10103005